MNXR206163: reaction in the MetaNetX namespace

Reaction: 9-O-Acetyl-GD3 (MNXM1507844) [side 1] = 9-O-Acetyl-GD3 (MNXM1507844) [side 2]
Mass and charge balanced. Transport between compartments.

The same reaction in each source database:
- VMH OAGD3te: 9-O-Acetylated GD3 [cytosol] => 9-O-Acetylated GD3 [extracellular]
- VMH OAGD3tg: 9-O-Acetylated GD3 [cytosol] => 9-O-Acetylated GD3 [Golgi]
